MNXR161212: Phospholipid: diacylglycerol acyltransferase (16:1(9Z)/20:4(5Z,8Z,11Z,14Z)/16:0)

Reaction: 1,2-Diacyl-sn-glycerol(16:1(9Z)/20:4(5Z,8Z,11Z,14Z)) + Phosphatidylcholine(14:0/16:0) = 1-14:0-2-lysophosphatidylcholine + Triacylglycerol (16:1(9Z)/20:4(5Z,8Z,11Z,14Z)/16:0)
Not balanced or not checked.
Compounds:
- 1,2-Diacyl-sn-glycerol(16:1(9Z)/20:4(5Z,8Z,11Z,14Z)) (MNXM1091528; biggM:12dgr1619Z204n6)
- Phosphatidylcholine(14:0/16:0) (MNXM1093703; biggM:pc140160)
- 1-14:0-2-lysophosphatidylcholine (MNXM1091648; biggM:1agpc140)
- Triacylglycerol (16:1(9Z)/20:4(5Z,8Z,11Z,14Z)/16:0) (MNXM1094199; biggM:tag1619Z204n6160)

The same reaction in each source database:
- BiGG PLDAGAT_HDE_ARA_PALM_PC_1_c (Phospholipid: diacylglycerol acyltransferase (16:1(9Z)/20:4(5Z,8Z,11Z,14Z)/16:0)): 1-14:0-2-lysophosphatidylcholine + Triacylglycerol (16:1(9Z)/20:4(5Z,8Z,11Z,14Z)/16:0) = Phosphatidylcholine(14:0/16:0) + 1,2-Diacyl-sn-glycerol(16:1(9Z)/20:4(5Z,8Z,11Z,14Z))
